MNXR101824: Beta-N-acetylhexosaminidase, lysosomal

Reaction: N-acetyl-D-glucosamine (MNXM1105935) + Keratan sulfate II (core 2-linked), degradation product 8 (MNXM8809) = Keratan sulfate II (core 2-linked), degradation product 7 (MNXM12002) + H2O (WATER)
Not balanced or not checked.
Compounds:
- N-acetyl-D-glucosamine (MNXM1105935; chebi:506227), C8H15NO6, charge 0, SMILES CC(=O)N[C@H]1C(O)O[C@H](CO)[C@@H](O)[C@@H]1O
- Keratan sulfate II (core 2-linked), degradation product 8 (MNXM8809; biggM:ksii_core2_deg8)
- Keratan sulfate II (core 2-linked), degradation product 7 (MNXM12002; biggM:ksii_core2_deg7)
- H2O (WATER; mnx:WATER), H2O, charge 0, SMILES [H]O[H]

The same reaction in each source database:
- BiGG NACHEX24ly (Beta-N-acetylhexosaminidase, lysosomal): N-Acetyl-D-glucosamine + Keratan sulfate II (core 2-linked), degradation product 8 = H2O H2O + Keratan sulfate II (core 2-linked), degradation product 7
